Pathway figure: Targetable pathways in tumor-promoting CAFsInvestigated strategies include inhibition of TGFB, Shh, and EMT/FAK pathways, as well as LRRC15 CAF depletion
Paper: Insights into the relevance of targeting fibroblasts to control cancer. Viktoria Boeker, et al. Cell Rep Med. 2025 Nov 18;6(11). PMC12711671, F3
Candidate Homo sapiens genes, from OCR of the figure and alias matching: FAP, IL6, LIF, CXCR4, CXCL12, VDR, MMP9, MTOR, LRRC15, SHH, GLI1, EGFR, SMO

Caption: Targetable pathways in tumor-promoting CAFsInvestigated strategies include inhibition of TGF-β, Shh, and EMT/FAK pathways, as well as LRRC15 CAF depletion. Additional approaches target JAK/STAT signaling via LIF, IL-6, CXCL12/CXCR4, or IL-1/nuclear factor-κB, and nuclear regulation through ATRA or vitamin D receptor ligands. Other strategies involve FAP-TAC adenoviral vectors, FGFR-MAPK signaling, extracellular matrix degradation (MMP9 and PEGPH20), and CTGF pathway inhibition. Created in https://BioRender.com
